Organism: Homo sapiens
Category: Metabolite Pathway / Drug Action

## Proteins
Coagulation factor VII (F7, P08709); Tissue factor (F3, P13726); Coagulation factor IX (F9, P00740); Prothrombin (F2, P00734); Coagulation factor VIII (F8, P00451); Coagulation factor V (F5, P12259); Coagulation factor X (F10, P00742); Plasminogen (PLG, P00747)

## Compounds and other labels in the diagram
Calcium; Protein

## Summary
Protein C is also known under brand names such as Balfaxar, Beriplex, Ceprotin, Kcentra and Octaplex used to treat purpura fulminans and or coumarin-induced skin necrosis. Protein C is an endogenous plasma protein, a zymogen that interacts with thrombomodulin in order to be converted to its active form. Activated Protein C acts as a serine protease that acts by inactivating coagulation factors V and VIII, decreasing clot formation. Due to its anticoagulant nature herbs and supplements with similar activity should be avoided such as garlic, ginger, bilberry, danshen, piracetam, and ginkgo biloba.

## References
PMID 12970121, PMID 23546729, PMID 31817480, PMID 6688357, PMID 2990550, PMID 14702039, PMID 2318848, PMID 3030813, PMID 14574404, PMID 6959130, PMID 66879

Pathway: Protein C Action Pathway (SMP0126878, PW128489)